ZNF394 (Homo sapiens): relations recorded in Comparative Toxicogenomics Database

ZNF394 is affected by Delta(9)-tetrahydrocannabinol [PMID 32103029]; Lactic Acid [PMID 30851411]; N(alpha)-methyl-L-tryptophan [PMID 31054353]; N-acetyl-L-cysteine [PMID 18723479]; Resveratrol [PMID 23557933]; Silver [PMID 26014281]; Zinc deficiency [PMID 18593933]; all-trans-retinoic acid [PMID 33167477]; aristolochic acid A [PMID 33212167]; atrazine [PMID 22378314]; butan-1-ol [PMID 29432896]; butanal [PMID 26079696]; cobalt dichloride [PMID 19320972]; copper(II) oxide [PMID 22077320]; copper(II) sulfate [PMID 19549813]; crocidolite asbestos [PMID 29523930]; doxorubicin [PMID 29803840]; elesclomol [PMID 18723479]; geraniol [PMID 27683099]; methyl methanesulfonate [PMID 23649840]; methylmercury chloride [PMID 28001369]; ozone [PMID 35430440]; temozolomide [PMID 31758290]; urethane [PMID 28818685]; valproic acid [PMID 28001369].